# 5-methylthioadenosine phosphorylase MtnP S-methyl-5'-thioinosine phosphorylase (PA3004)

Organism: Pseudomonas aeruginosa PAO1
Location: Cytoplasmic
General function: nucleoside metabolic process
Specific function: transferase activity, transferring pentosyl groups, S-methyl-5-thioadenosine phosphorylase activity, phosphorylase activity, catalytic activity

## Gene Ontology
Function: transferase activity, transferring pentosyl groups; S-methyl-5-thioadenosine phosphorylase activity; phosphorylase activity; catalytic activity
Process: nucleoside metabolic process